CEBPE (CCAAT enhancer binding protein epsilon)
Homo sapiens, PhosphoSitePlus regulatory sites

Protein type: DNA-binding; Motility/polarity/chemotaxis; Transcription factor
UniProt: Q15744

Modified sites with a known effect (4):
- T74 phosphorylation: RGLKGPGtPAFPHYL | function: molecular association, regulation | process: cell differentiation, altered; transcription, induced | protein binding: NFkB-p65 (induced) | other binding: DNA (induced) | PMID 15677566; 17255362
- K121 acetylation: DPRAVAVkEEPRGPE | function: molecular association, regulation | process: cell differentiation, induced; transcription, induced | other binding: DNA (induced) | note: deletion of R247 or  S248 was sufficient for the loss of C/EBPe transcriptional activity, TSA treatment may be able restore the transcriptional activity | PMID 25568349; 31256937
- K121 sumoylation: DPRAVAVkEEPRGPE | function: activity, induced | process: transcription, induced | PMID 12161447; 15661739
- K198 acetylation: GPLHKGKkAVNKDSL | process: cell differentiation, induced; transcription, induced | note: deletion of R247 or  S248 was sufficient for the loss of C/EBPe transcriptional activity, TSA treatment may be able restore the transcriptional activity | PMID 25568349; 31256937
